Relations of Homo sapiens MGAM2 in Comparative Toxicogenomics Database, through Pathway Commons

MGAM2 is affected by N-Nitrosopyrrolidine [PMID 32234424]; all-trans-retinoic acid [PMID 33167477]; benzo[a]pyrene [PMID 27901495, 30157460, 32234424]; benzo[e]pyrene [PMID 30157460]; methapyrilene [PMID 30157460]; methylisothiazolinone [PMID 31629900].